# NEFH gain-of-function mutation
KEGG variant 4744v2, Homo sapiens
Type: Gain of function
Gene: NEFH  neurofilament heavy chain

## Variations
- mutations; OmimVar: 162230

## Networks
- Cytoskeleton in neurons (nt06541)

## Diseases
- Charcot-Marie-Tooth disease (H00264)

## References
- Rebelo AP et al. Cryptic Amyloidogenic Elements in the 3' UTRs of Neurofilament Genes Trigger Axonal Neuropathy. Am J Hum Genet 98:597-614 (2016) doi:10.1016/j.ajhg.2016.02.022
